BCCP-dimers (cpd22421) in ModelSEED biochemistry

MetaCyc BCCP-dimers

Formed in:
- 2 BCCP-biotin-monomers <=> BCCP-dimers (rxn24246)
- Acetyl-CoA + Carboxybiotin-BCCP <=> Malonyl-CoA + BCCP-dimers (rxn26091, EC 6.4.1.2)
Consumed in:
- ATP + H2CO3 + BCCP-dimers <=> ADP + Phosphate + H+ + Carboxybiotin-BCCP (rxn19235, EC 6.3.4.14)
- ATP + CO2 + BCCP-dimers <=> ADP + Phosphate + Carboxybiotin-BCCP (rxn27736, EC 6.3.4.14)